Dietary and Endocrine Regulation of Endogenous Hydrogen Sulfide Production: Implications for Longevity
Dietary and Endocrine Regulation of Endogenous Hydrogen Sulfide Production: Implications for Longevity. Christopher Hine, et al. Antioxid Redox Signal. 2018 Jun 1;28(16):1483-1502. PMC5930795, F5

Hormonal control of hepatic H2S production capacity occurs at multiple levels of regulation. Hypothalamic GHRH and thyrotropin-releasing hormone (TRH) induces GH and TSH production/release from the pituitary gland. TSH stimulates the production of T4 in the thyroid gland, which is a precursor to the active form of TH, T3. GH and TH positively regulate each other, and both suppress endogenous H2S production in the liver via independent and additive mechanisms. GH acts via growth hormone receptor (GHR), the adaptor protein IRS-1, and intracellular signal transduction via the JAK2/STAT5 pathway to inhibit H2S production, in part, through substrate-level control via negative regulation of autophagy. T3 binds to THR to negatively regulate CGL and CBS gene expression, as well as the transcriptional activator of CGL expression, ATF4. DR can also increase H2S production through numerous effects, including activation of ATF4 via the amino acid deprivation sensing response via GCN2 and p-eIF2α, as well as by increasing FGF21 expression (green), as well as effects on hypothalamic signals resulting in suppressed production/release and/or signaling of GHRH and TRH. ATF4, activating transcription factor 4; DR, dietary restriction; GCN2, general control nondepressible 2; GH, growth hormone; GHRH, growth hormone releasing hormone; T3, triiodothyronine; T4, thyroxine; TH, thyroid hormone; THR, thyroid hormone receptor; TSH, thyroid-stimulating hormone. To see this illustration in color, the reader is referred to the web version of this article at www.liebertpub.com/ars

Automatic matches of the figure's words to Homo sapiens gene names (unchecked): FGF21, CBS, GHRH, TRH, IGF1, ATF4, IRS1, STATH
